AKR1B10 (Homo sapiens): relations recorded in Comparative Toxicogenomics Database
This database curates links between chemicals and genes. Its gene-to-gene pairs are inferred by rule, often only because both genes are linked to the same chemical, so the cited papers may not show a direct effect.

AKR1B10 catalyses a step that follows the step catalysed by ABCB1 [PMID 9815696, 10617675, 12526924, 18955043, 19028477, 21640744 and 3 more]; ABCC1 [PMID 12088114, 15041471, 15498506, 19028477, 21640744, 35972551]; ABCG2 [PMID 19028477, 21640744, 35972551]; CYP1A1 [PMID 19879933, 21910479]; CYP1B1 [PMID 19879933, 21910479]; CYP3A4 [PMID 2509067, 21910479]; NPC1 [PMID 16174794, 19028477, 21640744]; TP53 [PMID 21910479, 29471073].
AKR1B10 changes the state of CCL4 [PMID 21187079, 30806763]; CDK2 [PMID 17138864, 21187079]; CDKN1A [PMID 17138864, 21187079]; CDKN1B [PMID 17138864, 21187079]; CXCL8 [PMID 21187079, 30806763]; IL16 [PMID 21187079, 30806763]; ITGA2 [PMID 12500026, 21187079]; ITGB1 [PMID 12500026, 21187079]; MAPK1 [PMID 25686905]; MAPK3 [PMID 25686905]; MMP2 [PMID 25686905]; NR1H4 [PMID 15491415, 21187079, 21291553]; PPARA [PMID 11779144, 21187079]; PTK2 [PMID 9175767, 10733934, 21187079]; RXRA [PMID 11779144, 21187079].
AKR1B10 controls consumption of (E)-4-oxonon-2-enal [PMID 19013440, 23261715, 27417252]; 2-hexenal [PMID 21329684]; 4-hydroxynon-2-enal [PMID 19013440, 21329684, 27417252]; 4-methylpentanal [PMID 19013440]; 9,10-phenanthroquinone [PMID 24813866]; 9-cis-retinal [PMID 21851338]; Acetoin [PMID 23295224]; Benzo[a]pyrene-7,8-diol [PMID 21910479]; Glyceraldehyde [PMID 17329238, 18325492, 19014918, 19028477]; NADP [PMID 19013440]; acrolein [PMID 17329238, 21329684]; all-trans-4-hydroxyretinal [PMID 19014918]; all-trans-4-oxoretinal [PMID 19014918]; all-trans-dehydroretinal [PMID 19014918]; all-trans-retinal [PMID 18087047, 18295589, 19014918, 21329680, 21851338]; benzo[a]pyrene-7,8-dione [PMID 21910479]; butane-2,3-dione [PMID 23295224]; crotonaldehyde [PMID 21329684]; daunorubicin [PMID 19028477, 21640744]; farnesal [PMID 21187079]; hexane-2,3-dione [PMID 23295224]; hexanone; indan-1-ol [PMID 19013440]; naphthalenes [PMID 21910479]; pentane-2,3-dione [PMID 23295224].
AKR1B10 controls expression of MMP2 [PMID 25686905].
AKR1B10 controls production of 13-dihydrodaunorubicin [PMID 19028477]; 4-hydroxyhexan-3-one [PMID 23295224]; Acetoin [PMID 23295224]; butane-2,3-diol [PMID 23295224]; farnesol [PMID 21187079]; geranylgeraniol [PMID 21187079]; hexanone [PMID 23295224]; pentanone [PMID 23295224].
AKR1B10 has its expression controlled by JUN [PMID 25463304]; NFE2L2 [PMID 21277289]; NOG [PMID 27188386]; PPARA [PMID 19710929]; PPARG [PMID 27417252]; TGFB1 [PMID 30165855].
AKR1B10 has its state changed by FLOT1 [PMID 22669515, 25895662]; FLOT2 [PMID 22669515, 25895662].
AKR1B10 is affected by (E)-4-oxonon-2-enal [PMID 19013440]; 1-chloro-2,4-dinitrobenzene [PMID 20566472]; 17beta-estradiol [PMID 17404688, 25321415, 30165855]; 2,3,7,8-tetrachlorodibenzodioxine [PMID 20106945, 21632981, 21998131, 23669205, 26159488, 26238291]; 2-(chloromethyl)pyridine [PMID 26198647]; 2-acetamidofluorene [PMID 26198647]; 2-palmitoylglycerol [PMID 37199045]; 2-tert-butylhydroquinone [PMID 30806763]; 3-Hydroxybenzo[a]pyrene [PMID 26238291]; 3-methyl-3H-imidazo[4,5-f]quinolin-2-amine [PMID 26198647]; 4,4'-methylene-bis-(2-chloroaniline) [PMID 26198647]; 4-nitro-1,2-phenylenediamine [PMID 26198647]; 5-fluorouracil [PMID 16584549]; 7,12-dimethyltetraphene [PMID 26198647]; 9,10-phenanthroquinone [PMID 24813866]; Aloe emodin [PMID 35065925]; Arsenic [PMID 32525701, 36861143]; Augmentin [PMID 34767876]; Bandrowski's base [PMID 20566472]; Clofop [PMID 18325492, 19028477]; Copper [PMID 20971185]; DDT [PMID 26198647]; Ethyl 1-benzyl-3-hydroxy- 2-oxo[5H]pyrrole-4-carboxylate [PMID 18325492, 19028477]; Ethyl acrylate [PMID 26198647]; Fidarestat.
AKR1B10 is affected by Frangulin A [PMID 35065925]; Frangulin B [PMID 35065925]; Gold [PMID 29705079]; Isoxanthohumol [PMID 35065925]; L-ascorbic acid [PMID 26198647]; LY294002 [PMID 23994249]; Lactic Acid [PMID 20566472, 30851411]; Licochalcone B [PMID 33647349]; N(alpha)-methyl-L-tryptophan [PMID 31054353]; N-Nitrosopyrrolidine [PMID 32234424]; N-benzyloxycarbonyl-L-leucyl-L-leucyl-L-leucinal [PMID 21215737]; NADP [PMID 23295224]; O-methyleugenol [PMID 32234424]; Rosiglitazone [PMID 27417252]; S-(1,2-dichlorovinyl)-L-cysteine [PMID 35811015]; Silver [PMID 26014281]; U0126 [PMID 23994249, 25463304]; Vitamin E [PMID 34767876]; [6]-Shogaol [PMID 25148906]; acrolein [PMID 17597105]; aflatoxin B1 [PMID 23630614, 25378103, 32234424]; alpha-hexylcinnamaldehyde [PMID 20566472]; amoxicillin [PMID 28444390]; ampicillin [PMID 21632981, 26198647]; anthranilic acid [PMID 26198647].
AKR1B10 is affected by antimonite [PMID 32076005]; arsenite(3-) [PMID 32076005]; azathioprine [PMID 22623647, 26198647]; benzidine [PMID 26198647]; benzo[a]pyrene [PMID 16545412, 19770486, 20064835, 20106945, 21632981, 21871943 and 8 more]; benzoic acid [PMID 20566472]; bis(2-chloroethyl) sulfide [PMID 25102026]; bis(2-ethylhexyl) phthalate [PMID 28412506]; bisphenol A [PMID 30903817]; bortezomib [PMID 21215737]; cadmium atom [PMID 21120746, 21172416]; cadmium sulfate [PMID 18654764]; carbamazepine [PMID 25979313]; chlorambucil [PMID 26198647]; chrysin [PMID 23994249]; cinnamaldehyde [PMID 30806763]; cinnamyl alcohol [PMID 20566472]; ciprofibrate [PMID 18325492, 19028477]; cisplatin [PMID 19561079, 27392435]; clavulanic acid [PMID 34767876]; cobalt dichloride [PMID 18654764]; copper(II) sulfate [PMID 19549813]; crotonaldehyde [PMID 17597105]; cyclosporin A [PMID 25562108, 27989131]; dibenzo[a,l]pyrene [PMID 31255691].
AKR1B10 is affected by diethyl maleate [PMID 33545341]; diethylstilbestrol [PMID 26198647]; dipotassium bis[mu-tartrato(4-)]diantimonate(2-) trihydrate [PMID 28713220]; diquat [PMID 21172416]; disulfiram [PMID 20566472]; dorsomorphin [PMID 27188386]; doxorubicin [PMID 29803840]; emodin [PMID 35065925]; ethoxyquin [PMID 21277289]; eugenol [PMID 20566472, 26198647, 30806763]; fenofibrate [PMID 18325492, 19028477]; flucloxacillin [PMID 28444390]; formaldehyde [PMID 27664576]; gemfibrozil [PMID 18325492]; gold molecular entity [PMID 34973136]; hexane [PMID 20566472]; hydrogen peroxide [PMID 23410634]; hydroquinone [PMID 31256213]; isoeugenol [PMID 20566472]; isoniazide [PMID 28444390]; lead(II) chloride [PMID 18654764]; lipopolysaccharide [PMID 35811015]; menadione [PMID 23410634, 34767876]; methyl salicylate [PMID 20566472]; methylarsonous acid [PMID 23876855].
AKR1B10 is affected by methylisothiazolinone [PMID 30806763]; nickel atom [PMID 25583101]; nickel sulfate [PMID 20566472]; nitrososulfamethoxazole [PMID 28444390]; ochratoxin A [PMID 18417182, 32905824]; oleanolic acid [PMID 25686905, 27417252]; p-chloromercuribenzenesulfonic acid [PMID 23261715]; para-Cresidine [PMID 26198647]; paracetamol [PMID 21420995, 29067470, 33387578]; paraquat [PMID 35182771]; pazopanib [PMID 29356861]; perfluorooctane-1-sulfonic acid [PMID 27153767]; perfluorooctanoic acid [PMID 26879310, 27153767]; phenethyl caffeate [PMID 27163852]; phenobarbital [PMID 19084549, 35881160]; phenol [PMID 26198647]; phenylmercury acetate [PMID 26272509, 27188386]; phorbol 13-acetate 12-myristate [PMID 25463304, 26198647]; picoxystrobin [PMID 33512557]; pimecrolimus [PMID 29356861]; pirinixic acid [PMID 18325492, 19028477, 19710929, 26198647]; progesterone [PMID 17404688]; propan-2-ol [PMID 20566472]; propiconazole [PMID 30989312]; quercetin [PMID 21632981, 34767876].
AKR1B10 is affected by quinolin-8-ol [PMID 21632981, 26198647]; reserpine [PMID 26198647]; resorcinol [PMID 22623647, 26198647, 30806763]; rifampicin [PMID 29356861]; rotenone [PMID 33512557]; silicon dioxide [PMID 25895662]; silver molecular entity [PMID 32447489]; sodium arsenite [PMID 23876855, 25493608, 28595984, 28713220, 34032870]; sodium dodecyl sulfate [PMID 20566472, 30806763]; sorbinil [PMID 18325492, 19028477]; sulforaphane [PMID 24383545, 31518892, 31838189]; sulindac; sulindac sulfone; tebuconazole [PMID 30989312]; temozolomide [PMID 31758290]; tert-butyl hydroperoxide [PMID 23410634, 34767876]; tetraphene [PMID 22236718]; titanium dioxide [PMID 21439344]; troglitazone [PMID 25572481]; urethane [PMID 28818685]; valproic acid [PMID 25979313, 29154799].